Candidate Homo sapiens genes, from OCR of the figure and alias matching: MSC, CXCR4, CCL2, STAT3, PDC
Candidate Mus musculus genes, from OCR of the figure and alias matching: Msc, Cxcr4, Ccl2, Stat3, Pdc

Caption: The mechanism of B cell action on LN and the immunomodulatory mechanism of MSCs on B cells in LN, red box represents elevation, green box represents decrease, blue box represents pathway or signaling axis. The red up arrow represents an upward adjustment and the green down arrow a downward adjustment.
Paper: Immunomodulatory Activity of Mesenchymal Stem Cells in Lupus Nephritis: Advances and Applications. Jicui Li, et al. Front Immunol. 2022;13:843192. PMC8960601, F2
Pathway figure: Immunomodulatory Activity of Mesenchymal Stem Cells in Lupus Nephritis: Advances and Applications
